Reaction: alpha-maltopentaose + phosphate = alpha-maltotetraose + D-glucopyranose 1-phosphate
Mass and charge balanced.
Compounds:
- alpha-maltopentaose (MNXM1104039; chebi:61952), C30H52O26, charge 0, SMILES OC[C@H]1O[C@H](O[C@H]2[C@H](O)[C@@H](O)[C@@H](O[C@H]3[C@H](O)[C@@H](O)[C@@H](O[C@H]4[C@H](O)[C@@H](O)[C@@H](O[C@H]5[C@H](O)[C@@H](O)[C@@H](O)O[C@@H]5CO)O[C@@H]4CO)O[C@@H]3CO)O[C@@H]2CO)[C@H](O)[C@@H](O)[C@@H]1O
- phosphate (MNXM9; chebi:43474), HO4P, charge -2, SMILES [H]OP(=O)([O-])[O-]
- alpha-maltotetraose (MNXM1104617; chebi:61988), C24H42O21, charge 0, SMILES OC[C@H]1O[C@H](O[C@H]2[C@H](O)[C@@H](O)[C@@H](O[C@H]3[C@H](O)[C@@H](O)[C@@H](O[C@H]4[C@H](O)[C@@H](O)[C@@H](O)O[C@@H]4CO)O[C@@H]3CO)O[C@@H]2CO)[C@H](O)[C@@H](O)[C@@H]1O
- D-glucopyranose 1-phosphate (MNXM1364212; chebi:57629), C6H11O9P, charge -2, SMILES O=P([O-])([O-])OC1O[C@H](CO)[C@@H](O)[C@H](O)[C@H]1O

The same reaction in each source database:
- BiGG: D-Glucose 1-phosphate + Maltotetraose = Maltopentaose + Phosphate
- VMH: hydrogenphosphate + maltopentaose => D-Glucose 1-phosphate + Maltotetraose

Names: Maltodextrin phosphorylase (maltopentaose); glycogen phosphorylase
EC numbers: 2.4.1.1 (glycogen phosphorylase)
Source identifiers: BiGG MLTP1, VMH MLTP1
MetaNetX MNXR145632
